TGFbR (TGF-b Receptor)
Signalling relations curated in SPIKE. Organism: Homo sapiens.

- Complex with members: TGFBR1, TGFBR2
- Downstream: TGFbR activates (+) RHOA. Possibly indirect [Bhowmick 2001, PMID 11160820]